MNXR120653: reaction in the MetaNetX namespace

Reaction: cis-2-methyl-4-carboxylatomethylenebut-2-en-1,4-olide (MNXM14289) + H(+) (MNXM1) + chloride (MNXM735978) = 2-(2-chloro-2,5-dihydro-4-methyl-5-oxofuryl)acetate (MNXM14532)
Mass and charge balanced.
Compounds:
- cis-2-methyl-4-carboxylatomethylenebut-2-en-1,4-olide (MNXM14289; chebi:231642), C7H5O4, charge -1, SMILES CC1=C/C(=C\C(=O)[O-])OC1=O
- H(+) (MNXM1; mnx:PROTON), H, charge 1, SMILES [H+]
- chloride (MNXM735978; chebi:17996), Cl, charge -1, SMILES [Cl-]
- 2-(2-chloro-2,5-dihydro-4-methyl-5-oxofuryl)acetate (MNXM14532; chebi:231611), C7H6ClO4, charge -1, SMILES CC1=CC(Cl)(CC(=O)[O-])OC1=O

The same reaction in each source database:
- MetaCyc RXN-17091: 2-(2-chloro-4-methyl-5-oxofuran-2-yl)acetate => 2-methyl-cis-dienelactone + chloride + H+
- ModelSEED rxn45234: 3-chloro-5-methyl-muconolactone = H+ + Cl- + 2-methyl-cis-dienelactone
